Reaction: PMF (MNXM01) [side 1] + 4-methyl-2-oxopentanoate (MNXM404) [side 1] = PMF (MNXM01) [side 2] + 4-methyl-2-oxopentanoate (MNXM404) [side 2]
Mass and charge balanced. Transport between compartments.

The same reaction in each source database:
- BiGG: 4-Methyl-2-oxopentanoate [mitochondrion] + H+ [mitochondrion] = 4-Methyl-2-oxopentanoate [cytosol] + H+ [cytosol]
- Rhea: 4-methyl-2-oxopentanoate(out) + H(+)(out) = 4-methyl-2-oxopentanoate(in) + H(+)(in)
- VMH: h [cytosol] + 4-methyl-2-oxopentanoate [cytosol] => h [mitochondrion] + 4-methyl-2-oxopentanoate [mitochondrion]

Names: 4-methyl-2-oxopentanoate mitochondrial transport via proton symport

Source identifiers: BiGG 4MOPt2im, Rhea 71779, VMH 4MOPt2im
MetaNetX MNXR95034
